Isopentenyl diphosphate biosynthesis via DXP pathway in Francisella tularensis subsp. holarctica (strain OSU18)

Class: Isoprenoid biosynthesis

Sub-pathway: isopentenyl diphosphate from 1-deoxy-D-xylulose 5-phosphate
Step 1 of 6: 1-deoxy-D-xylulose 5-phosphate reductoisomerase, gene dxr (FTH_0536), UniProt Q0BN25, EC 1.1.1.267
  1-deoxy-D-xylulose 5-phosphate + NADPH + H(+) => 2-C-methyl-D-erythritol 4-phosphate + NADP(+) [RHEA:13717]
  Cofactors: Mg(2+), Mn(2+)
  Evidence for the pathway: by sequence model
Step 3 of 6: 4-diphosphocytidyl-2-C-methyl-D-erythritol kinase, gene ispE (FTH_0144), UniProt Q0BP04, EC 2.7.1.148
  4-CDP-2-C-methyl-D-erythritol + ATP = 4-CDP-2-C-methyl-D-erythritol 2-phosphate + ADP + H(+) [RHEA:18437]
  Evidence for the pathway: by sequence model
Step 4 of 6: 2-C-methyl-D-erythritol 2,4-cyclodiphosphate synthase, gene ispF (FTH_0823), UniProt Q0BMD2, EC 4.6.1.12
  4-CDP-2-C-methyl-D-erythritol 2-phosphate = 2-C-methyl-D-erythritol 2,4-cyclic diphosphate + CMP [RHEA:23864]
  Cofactors: a divalent metal cation
  Function: Involved in the biosynthesis of isopentenyl diphosphate (IPP) and dimethylallyl diphosphate (DMAPP), two major building blocks of isoprenoid compounds. Catalyzes the conversion of 4-diphosphocytidyl-2-C-methyl-D-erythritol 2-phosphate (CDP-ME2P) to 2-C-methyl-D-erythritol 2,4-cyclodiphosphate (ME-CPP) with a corresponding release of cytidine 5-monophosphate (CMP).
  Evidence for the pathway: by sequence model
Step 5 of 6: 4-hydroxy-3-methylbut-2-en-1-yl diphosphate synthase (flavodoxin), gene ispG (FTH_0861), UniProt Q0BMA6, EC 1.17.7.3
  (2E)-4-hydroxy-3-methylbut-2-enyl diphosphate + oxidized [flavodoxin] + H2O + 2 H(+) = 2-C-methyl-D-erythritol 2,4-cyclic diphosphate + reduced [flavodoxin] [RHEA:43604]
  Cofactors: [4Fe-4S] cluster
  Function: Converts 2C-methyl-D-erythritol 2,4-cyclodiphosphate (ME-2,4cPP) into 1-hydroxy-2-methyl-2-(E)-butenyl 4-diphosphate.
  Evidence for the pathway: by sequence model
Step 6 of 6: 4-hydroxy-3-methylbut-2-enyl diphosphate reductase, gene ispH (FTH_0325), UniProt Q0BNK1, EC 1.17.7.4
  isopentenyl diphosphate + 2 oxidized [2Fe-2S]-[ferredoxin] + H2O = (2E)-4-hydroxy-3-methylbut-2-enyl diphosphate + 2 reduced [2Fe-2S]-[ferredoxin] + 2 H(+) [RHEA:24488]
  dimethylallyl diphosphate + 2 oxidized [2Fe-2S]-[ferredoxin] + H2O = (2E)-4-hydroxy-3-methylbut-2-enyl diphosphate + 2 reduced [2Fe-2S]-[ferredoxin] + 2 H(+) [RHEA:24825]
  Cofactors: [4Fe-4S] cluster
  Function: Catalyzes the conversion of 1-hydroxy-2-methyl-2-(E)-butenyl 4-diphosphate (HMBPP) into a mixture of isopentenyl diphosphate (IPP) and dimethylallyl diphosphate (DMAPP). Acts in the terminal step of the DOXP/MEP pathway for isoprenoid precursor biosynthesis.
  Evidence for the pathway: by sequence model
